Enzyme: Deleted entry
EC 4.1.2.6
Class: Lyases > Carbon-carbon lyases > Aldehyde-lyases

## Comment
* Deleted entry: allothreonine aldolase. Reaction is due to EC 2.1.2.1, glycine hydroxymethyltransferase

## History
* EC 4.1.2.6 created 1961, deleted 1972
